Group IID secretory phospholipase A2 (PLA2G2D, UniProt Q9UNK4)

Organism: Homo sapiens
Cofactors: Calcium
EC: 3.1.1.4

Function:
PA2 catalyzes the calcium-dependent hydrolysis of the 2-acyl groups in 3-sn-phosphoglycerides. L-alpha-1-palmitoyl-2-linoleoyl phosphatidylethanolamine is more efficiently hydrolyzed than the other phospholipids examined.

Reactions catalysed:
PC(16:0/16:0) => LysoPC(16:0/0:0)
PE(16:0/16:0) => LysoPE(16:0/0:0)